Relations of Homo sapiens MIR4305 in Comparative Toxicogenomics Database, through Pathway Commons

MIR4305 is affected by Lactic Acid [PMID 30851411]; decabromodiphenyl ether [PMID 34166751]; paraquat [PMID 25314302].